E2F3: innate immunity interactions
Curated in InnateDB. Organism: Homo sapiens.

E2F1 phsically associates with E2F3 gene (physical association; E2F3 DNA). chromatin immunoprecipitation assay, epithelial cell, cervical cancer cell line, PMID 24912499